A drug

Properties:
  Formula: C21H23N3O5. H2O
  Exact mass: 415.1743
  Mol weight: 415.44

Efficacy:
  Antiasthmatic, Anti-inflammatory, Chemokine (C-X-X motif) receptor antagonist

Targets:
  CXCR2 (IL8RB, CD182)
  CXCR1 (IL8RA, CD181)

Pathways of the targets:
  Cytokine-cytokine receptor interaction (hsa04060)
  Chemokine signaling pathway (hsa04062)

This drug is Navarixin (USAN).
KEGG drug D10075
Also called: Navarixin hydrate

Classification:
  Target-based classification of drugs > Signaling molecules and receptors > Cytokine receptors > Chemokine receptors > CXCR1 (IL8RA, CD181)
  Target-based classification of drugs > Signaling molecules and receptors > Cytokine receptors > Chemokine receptors > CXCR2 (IL8RB, CD182)

Comment:
  Treatment of asthma and COPD

Cross-references:
  PubChem: 135626795
  LigandBox: D10075
